Reaction: (3-Aminopropoxy)guanidine + CO2 + H(+) = L-canavanine
Mass and charge balanced.

The same reaction in each source database:
- SABIO-RK: Canavanine = CO2 + 2-(3-Aminopropoxy)guanidine

Names: arginine decarboxylase
EC numbers: 4.1.1.19 (arginine decarboxylase)
Source identifiers: SABIO-RK 12116
MetaNetX MNXR131091
